Targeting oncogenic vulnerabilities in triple negative breast cancer: biological bases and ongoing clinical studies
Targeting oncogenic vulnerabilities in triple negative breast cancer: biological bases and ongoing clinical studies. Alberto Ocana, et al. Oncotarget. 2017 Mar 28;8(13):22218-22234. PMC5400659, F2

In synthetic lethality two different pathways participate to sustain a cellular function. In the case shown in the figure, single strand DNA repair is accomplished by the action of PARP. In case the lesion progresses to a double strand break, it can be repaired by the action of BRCA1. In case one of the pathways is impaired (e. gr. by loss of function of BRCA1), the cellular function is still supported by the action of the other pathway. An alteration in a base, or a single strand break is usually repaired by the base excision repair mechanism, in which PARP proteins play an essential role. If inhibitors of PARP are used, then the single strand alteration may evolve to double strand breaks. The repair of lesions depends on the integrity of BRCA proteins. In patients whose tumors are defective in BRCA activity, the PARP inhibitors create DNA double strand breaks that are not repaired, leading to cell death.

Automatic matches of the figure's words to Homo sapiens gene names (unchecked): PARP15, PARP8, TNKS, PARP4, PARP16, TIPARP, PARP14, PARP10, BRCA2, TNKS2, PARP9, BRCA1, PARP2, PARP3, PARP1, PARP6, PARP11, PARP12
